C4 photosynthetic carbon assimilation cycle, NADP-ME type (MetaCyc pathway; reactions matched in BKMS-react)

- carbonic anhydrase (EC 4.2.1.1) [Homo sapiens CA12, CA13, CA14, CA1, CA2, CA3, CA4, CA5A, CA5B, CA6, CA7, CA9; Mus musculus Ca12, Ca13, Ca14, Ca15, Ca1, Ca2, Ca3, Ca4, Ca5a, Ca5b, Ca6, Ca7; Saccharomyces cerevisiae S288C NCE103; Escherichia coli K-12 can, cynT; Arabidopsis thaliana ACA1, ACA2, ACA3, ACA4, ACA5, ACA6, ACA7, ACA8, BCA1, BCA2, BCA3, BCA4; Bacillus subtilis subsp. subtilis str. 168 ytiB, yvdA]; monodehydroascorbate reductase (NADH) (EC 1.6.5.4) [Arabidopsis thaliana MDAR1, MDAR2, MDAR3, MDAR4, MDAR5]: H2CO3 = CO2 + H2O
   note: A zinc protein.; natural substrates
   ids: KEGG R00132; MetaCyc RXN0-5224; SABIO-RK 703; BRENDA BR3383
- phosphoenolpyruvate carboxylase (EC 4.1.1.31) [Escherichia coli K-12 ppc; Arabidopsis thaliana PPC1, PPC2, PPC3, PPC4]: phosphate + oxaloacetate = phosphoenolpyruvate + HCO3-
   note: natural substrates
   ids: MetaCyc PEPCARBOX-RXN; BRENDA BR290
- malate dehydrogenase (oxaloacetate-decarboxylating) (EC 1.1.1.38) [Homo sapiens ME2; Mus musculus Me2; Saccharomyces cerevisiae S288C MAE1; Escherichia coli K-12 maeA; Bacillus subtilis subsp. subtilis str. 168 mleA, maeA, malS]; malate dehydrogenase (decarboxylating) (EC 1.1.1.39) [Arabidopsis thaliana NAD-ME1, NAD-ME2]; malate dehydrogenase (oxaloacetate-decarboxylating) (NADP+) (EC 1.1.1.40) [Homo sapiens ME3, ME1; Mus musculus Me3, Me1; Escherichia coli K-12 maeB; Arabidopsis thaliana NADP-ME1, NADP-ME2, NADP-ME3, NADP-ME4; Bacillus subtilis subsp. subtilis str. 168 ytsJ]; isocitrate dehydrogenase (NADP+) (EC 1.1.1.42) [Homo sapiens IDH1, IDH2; Mus musculus Idh1, Idh2; Saccharomyces cerevisiae S288C IDP2, IDP3, IDP1; Escherichia coli K-12 icd; Arabidopsis thaliana CICDH, At5g14590, ICDH; Bacillus subtilis subsp. subtilis str. 168 icd]; 3-isopropylmalate dehydrogenase (EC 1.1.1.85) [Saccharomyces cerevisiae S288C LEU2; Escherichia coli K-12 leuB; Arabidopsis thaliana IMDH1, IMDH2, IMDH3; Bacillus subtilis subsp. subtilis str. 168 leuB]: (S)-malate + NADP+ = pyruvate + CO2 + NADPH + H+
   note: natural substrates
   ids: KEGG R00216; MetaCyc MALIC-NADP-RXN; SABIO-RK 142; BRENDA BR29303,BS355850
- malate dehydrogenase [NAD(P)+] (EC 1.1.1.299); malate dehydrogenase (EC 1.1.1.37) [Homo sapiens MDH1, MDH2, PHGDH; Mus musculus Mdh1, Mdh2; Saccharomyces cerevisiae S288C MDH2, MDH1, MDH3; Escherichia coli K-12 mdh; Arabidopsis thaliana MDH1, MDH2, MDH3, At1g53240, At3g15020, At3g47520, PMDH1, PMDH2; Bacillus subtilis subsp. subtilis str. 168 mdh]; L-2-hydroxycarboxylate dehydrogenase [NAD(P)+] (EC 1.1.1.375); glyoxylate reductase (NADP+) (EC 1.1.1.79) [Homo sapiens GRHPR; Mus musculus Grhpr; Saccharomyces cerevisiae S288C GOR1; Escherichia coli K-12 ghrA, ghrB; Arabidopsis thaliana GLYR1, GLYR2, HPR2, HPR3]; hydroxypyruvate reductase (EC 1.1.1.81) [Homo sapiens GRHPR; Mus musculus Grhpr; Saccharomyces cerevisiae S288C GOR1; Escherichia coli K-12 ghrA, ghrB; Arabidopsis thaliana HPR2, HPR3]; malate dehydrogenase (NADP+) (EC 1.1.1.82) [Arabidopsis thaliana At5g58330]: (S)-malate + NADP+ = oxaloacetate + NADPH + H+
   note: natural substrates
   ids: KEGG R00343; MetaCyc MALATE-DEHYDROGENASE-NADP+-RXN,RXN-10813; SABIO-RK 143; BRENDA BR29342,BS188648
- pyruvate, phosphate dikinase (EC 2.7.9.1) [Arabidopsis thaliana PPDK]: ATP + pyruvate + phosphate = AMP + phosphoenolpyruvate + diphosphate
   note: multi-step reaction; natural substrates, multi-step reaction
   ids: KEGG R00206; MetaCyc PYRUVATEORTHOPHOSPHATE-DIKINASE-RXN; SABIO-RK 147; BRENDA BR48096
- no enzyme assigned: (S)-malate = (S)-malate
   note: During some types of the C4 photosynthetic carbon assimilation cycle, the initial CO2 fixation occurs in the mesophyll cells, producing |FRAME: OXALACETIC_ACID| that is subsequently converted to |FRAME: MAL|. Malate is transported into bundle sheath cells, where the CO2 is released. This reaction aims to describe the transport of |FRAME: MAL| from the mesophyll cells to the bundle sheath cells.; natural substrates
   ids: MetaCyc TRANS-RXN-374
- no enzyme assigned: pyruvate = pyruvate
   note: natural substrates
   ids: MetaCyc TRANS-RXN0-570
Gene names in square brackets are Swiss-Prot proteins with that EC number.